Hypothetical model of drug access to the PKD2L1 lateral fenestration binding site
Defining the Polycystin Pharmacophore Through HTS & Computational Biophysics. Eduardo Guadarrama, et al. Br J Pharmacol. 2025 Oct;182(19). PMC12862858, F6

(A) LA-AA receptor access to the lateral fenestration binding site preferentially occurs via the inner gate (IG), as evidenced by enhanced inhibition of PKD2L1 during high-frequency opening events. For drugs with high lipid solubility, the lateral fenestrations (LF) present an additional hydrophilic access path to the LF receptor, as in Navs. (B) Membrane-impermeable local anesthetics (QX-314) show bilateral access to the local anesthetic binding site, with intracellular treatment producing near instantaneous inhibition, while extracellular treatment produces exceedingly slow inhibition. Due to QX-314’s inability to traverse through the cell membrane, this extracellular inhibition indicates a path through the tetragonal opening for polycystins (TOP) and selectivity filter (SF) to access the LF receptor. Due to the delayed inhibition produced by extracellular QX-314, this SF pathway is likely much less chemically favorable than the intracellular hydrophilic pathway
